MNXR116529: (E)-Glutaconate CoA-transferase

Reaction: (R)-2-hydroxyglutarate (MNXM1094088) + acetyl-CoA (MNXM1104266) = acetate (MNXM26) + (R)-2-hydroxyglutaryl-CoA (MNXM3159)
Mass and charge balanced.
Compounds:
- (R)-2-hydroxyglutarate (MNXM1094088; chebi:15801), C5H6O5, charge -2, SMILES O=C([O-])CC[C@@H](O)C(=O)[O-]
- acetyl-CoA (MNXM1104266; chebi:57288), C23H34N7O17P3S, charge -4, SMILES CC(=O)SCCNC(=O)CCNC(=O)[C@H](O)C(C)(C)COP(=O)([O-])OP(=O)([O-])OC[C@H]1O[C@@H](N2C=NC3=C2N=CN=C3N)[C@H](O)[C@@H]1OP(=O)([O-])[O-]
- acetate (MNXM26; chebi:30089), C2H3O2, charge -1, SMILES CC(=O)[O-]
- (R)-2-hydroxyglutaryl-CoA (MNXM3159; chebi:132946), C26H37N7O20P3S, charge -5, SMILES CC(C)(COP(=O)([O-])OP(=O)([O-])OC[C@H]1O[C@@H](N2C=NC3=C2N=CN=C3N)[C@H](O)[C@@H]1OP(=O)([O-])[O-])[C@@H](O)C(=O)NCCC(=O)NCCSC(=O)[C@H](O)CCC(=O)[O-]
EC numbers: 2.8.3.12 (glutaconate CoA-transferase)

The same reaction in each source database:
- MetaCyc RXN-1082: acetyl-CoA + (R)-2-hydroxyglutarate => acetate + (R)-2-hydroxyglutaryl-CoA
- ModelSEED rxn15438 ((E)-Glutaconate CoA-transferase; R04000): Acetyl-CoA + (R)-2-Hydroxyglutarate = Acetate + 2-Hydroxyglutaryl-CoA
